KCTD1: pathway-derived functional interactions
Reactome functional interaction network. Organism: Homo sapiens.

KCTD1 is acted on by [expression control] HNF4A.
KCTD1 is functionally linked, without direction, to [same complex, shared input] TFAP2A, TFAP2B, TFAP2C.